SB 203580
organism not stated, Comparative Toxicogenomics Database, MeSH C093642

SB 203580 results in decreased activity of protein:
- MAPK1 (PMID 11299730)
- MAPK11 (PMID 14685156)
- MAPK14 (PMID 10620750)

SB 203580 results in increased expression of mRNA:
- MMP1 (PMID 11297530)
- SOD2 (PMID 15118344)

SB 203580 results in decreased expression of protein:
- NFE2L2, NQO1 (PMID 31299238)

SB 203580 binds to protein:
- MAPK14 (PMID 21905739)

SB 203580 results in decreased activity of:
- MAPK14 (PMID 22226621)

SB 203580 results in decreased susceptibility to protein alternative form:
- NRG1 (PMID 19617202)

Interactions in context:
- SB 203580 binds to and results in increased activity of AHR protein (PMID 24247421)
- SB 203580 inhibits the reaction [[Hydrogen Peroxide co-treated with Calcimycin co-treated with Arachidonic Acid] results in increased activity of ALOX5 protein] (PMID 11698504)
- SB 203580 inhibits the reaction [[Sodium Chloride co-treated with Calcimycin co-treated with Arachidonic Acid] results in increased activity of ALOX5 protein] (PMID 11698504)
- SB 203580 inhibits the reaction [LEP protein results in increased expression of COL1A1 mRNA] (PMID 16996477)
- SB 203580 inhibits the reaction [TNF protein results in increased expression of ICAM1 protein] (PMID 22583650)
- SB 203580 inhibits the reaction [[IFNG protein co-treated with nickel sulfate] results in increased expression of IL12A mRNA] (PMID 20525893)
- 2-(2-amino-3-methoxyphenyl)-4H-1-benzopyran-4-one inhibits the reaction [SB 203580 results in increased expression of MMP1 mRNA] (PMID 11297530)
- SB 203580 inhibits the reaction [Tetradecanoylphorbol Acetate results in increased expression of MMP9] (PMID 26807887)
- SB 203580 inhibits the reaction [Chalcone analog results in increased expression of NFE2L2 protein] (PMID 31299238)
- SB 203580 inhibits the reaction [sulforaphane results in increased expression of NFE2L2 protein] (PMID 31299238)
- SB 203580 inhibits the reaction [Chalcone analog results in increased expression of NQO1 protein] (PMID 31299238)
- SB 203580 inhibits the reaction [sulforaphane results in increased expression of NQO1 protein] (PMID 31299238)
- SB 203580 inhibits the reaction [TNF protein results in increased expression of VCAM1 protein] (PMID 22583650)

Effects on cell and tissue processes:
- SB 203580 inhibits the reaction [CD40LG protein results in decreased apoptotic process], in Monocytes, Cells, Cultured (PMID 19672323)
- SB 203580 inhibits the reaction [ciglitazone results in increased apoptotic process], in Osteoblasts (PMID 16616945)
- SB 203580 results in decreased leukotriene biosynthetic process, in B-Lymphocytes, Cell Line (PMID 11698504)
- SB 203580 affects negative regulation of MAP kinase activity (PMID 11278616, 24961358, 9873045)
- SB 203580 affects negative regulation of p38MAPK cascade (PMID 24599349)
- SB 203580 affects p38MAPK cascade (PMID 23670201)
- SB 203580 inhibits the reaction [ciglitazone results in decreased regulation of mitochondrial membrane potential], in Osteoblasts, Mitochondria (PMID 16616945)
- SB 203580 affects regulation of p38MAPK cascade (PMID 23603106)
- SB 203580 results in decreased regulation of p38MAPK cascade (PMID 22406263, 23591579, 23673518)
- SB 203580 inhibits the reaction [Diamide affects response to stress], in B-Lymphocytes, Cell Line (PMID 11698504)
- SB 203580 inhibits the reaction [Hydrogen Peroxide affects response to stress], in B-Lymphocytes, Cell Line (PMID 11698504)
- SB 203580 inhibits the reaction [sodium arsenite affects response to stress], in B-Lymphocytes, Cell Line (PMID 11698504)
- SB 203580 inhibits the reaction [Sodium Chloride affects response to stress], in B-Lymphocytes, Cell Line (PMID 11698504)
- SB 203580 inhibits the reaction [Sorbitol affects response to stress], in B-Lymphocytes, Cell Line (PMID 11698504)
